(S)-allantoin degradation in Salmonella heidelberg (strain SL476)

Class: Nitrogen metabolism

Member: Ureidoglycolate lyase, gene allA (SeHA_C0623), UniProt B4T9K8, EC 4.3.2.3
  (S)-ureidoglycolate = urea + glyoxylate [RHEA:11304]
  Cofactors: Ni(2+)
  Evidence for the pathway: by sequence model

Sub-pathway: allantoate from (S)-allantoin
Step 1 of 1: Allantoinase, gene allB (SeHA_C0630), UniProt B4T9L5, EC 3.5.2.5
  (S)-allantoin + H2O = allantoate + H(+) [RHEA:17029]
  Cofactors: Zn(2+)
  Evidence for the pathway: by sequence model
